EC 2.7.11.24: mitogen-activated protein kinase (BRENDA) (part 15 of 24)

Function (continued):
- metabolism (the core MAPK signaling cassette consists of a MAPKKK/MAPKK/MAPK cascade, stress-activated MAPK components involved in non-stress-associated processes, overview); Caenorhabditis elegans [Andrusiak 2016]
- metabolism (the core MAPK signaling cassette consists of a MAPKKK/MAPKK/MAPK cascade, stress-activated MAPK components involved in non-stress-associated processes, overview. Distinct p38 and JNK MAPK cascades regulate a diverse class of normal biological processes during development and nervous system function); Caenorhabditis elegans [Andrusiak 2016]
- metabolism (the core MAPK signaling cassette consists of a MAPKKK/MAPKK/MAPK cascade, stress-activated MAPK components involved in non-stress-associated processes, overview. Distinct p38 and JNK MAPK cascades regulate a diverse class of normal biological processes during development and nervous system function. Functional redundancy of pmk-1 and pmk-2); Caenorhabditis elegans [Andrusiak 2016]
- metabolism (the core MAPK signaling cassette consists of a MAPKKK/MAPKK/MAPK cascade, stress-activated MAPK components involved in non-stress-associated processes, overview. Distinct p38 and JNK MAPK cascades regulate a diverse class of normal biological processes during development and nervous system function. The three kinases DLK-1/MKK-4/PMK-3 constitute a linear pathway. MAK-2 is the homologue of MAPKAPK2 (MK2), and acts downstream of PMK-3. The conserved pathway, the DLK-1/MKK-4/PMK-3 cascade, activation is necessary to initiate axonal regrowth. The cascade is tightly regulated by protein ubiquitination during synapse development); Caenorhabditis elegans [Andrusiak 2016]
- physiological function (ERK2 is a critical component in the mitogen-activated protein kinase signal cascade, where it helps regulate many cellular processes including proliferation, differentiation, and survival); Rattus norvegicus [Xiao 2015]
- physiological function (JNK is a factor involved in inflammation, proliferation, and apoptosis. In addition JNK is essential for cell migration and keratinocyte movement through phosphorylation of paxillin. Activation of JNK1 is involved in wound repair. The activation of JNK is involved in the mycosporine-like amino acid-induced cell migration); Homo sapiens [Choi 2015]
- physiological function (JNK1 disrupts the insulin signaling cascade via phosphorylation of the insulin receptor substrate IRS-1, which leads to the degradation of IRS-1); Homo sapiens [Humphries 2009]
- physiological function (JNK1 has been suggested to play a central role in the development of obesity-induced insulin resistance); Homo sapiens [Shin 2009]
- physiological function (JNK3 has been shown to mediate neuronal apoptosis); Homo sapiens [Shin 2009]
- physiological function (PMK-3 acts during neuronal development. vhp-1 regulates MAP kinases in axon regeneration. svh-1 and svh-2 likely provide a layer of specificity in controlling the KGB-1/JNK pathway, independently of PMK-3 in axon injury response, crosstalk between the KGB-1 and PMK-3 cascades. The avoidance of high CO2 environments and pathogens is mediated by MOM-4/MKK-4/PMK-3 in the BAG neuron); Caenorhabditis elegans [Andrusiak 2016]
- physiological function (activation of JNK signaling occurs under conditions of heavy metal stress. Olfactory memory in Caenorhabditis elegans allows for the association of cues with positive or negative experiences. The loss of these memories proceeds through the UNC-43/TIR-1/NSY-1/SEK-1/JNK-1 cascade); Caenorhabditis elegans [Andrusiak 2016]
- physiological function (brassinosteroid insensitive1-ethyl methanesulfonate-suppressor1, BES1, is phosphorylted by Arabidospis thaliana MPK6. MAPK-mediated phosphorylation alters BES1 subcellular accumulation in PAMP-triggered immunity); Arabidopsis thaliana [Kang 2015]
- physiological function (dual specificity phosphatases play a crucial role in MAP kinase regulation. Dual specificity phosphatase DUSP16 (MKP7) and p38alpha interact in a unique manner that is different from other dual specificity phosphatases, DUSP16 binds p38alpha via an extended binding surface that includes helix alpha4. KIM-containing MAPK-specific dual specificity phosphatase DUSP10 also uses a unique binding mode to interact with p38alpha. The interaction of the MAPK binding domain of DUSP16 with p38alpha shows that despite belonging to the same dual specificity phosphatase (DUSP) family, its interaction mode differs from that of DUSP10, detailed overview. DUSP16 selectively inactivates JNK and p38 following stress activation); Homo sapiens [Kumar 2013]
- physiological function (effect of EGF-mediated mitogen-activated protein kinases 3 and 1 (MAPK3/1) pathway on in vitro cytoplasmic maturation of sheep oocytes, overview. The key downstream effectors of EGFR signaling in cumulus cells, mitogen-activated protein kinases 3 and 1 (MAPK3/1, also known as ERK1/2), is essential for mammalian oocyte maturation. Maturation of mammalian oocytes is a complex and dynamic process involving the maturation of nucleus and cytoplasm); Ovis aries [Ni 2015]
- physiological function (enzyme overexpression in transgenic tomato plants results in reduced tolerance to high temperature); Solanum lycopersicum [Ding 2018]
- physiological function (essential role of mitogen-activated protein kinases in IL-17A-induced matrix metalloproteinase MMP-3 expression in human synovial sarcoma cells, overview); Homo sapiens [Sakurai 2016]
- physiological function (essential role of mitogen-activated protein kinases in IL-17A-induced matrix metalloproteinase MMP-3 expression in human synovial sarcoma cells, overview. IL-17A induces MMP-1 and MMP-9 via ERK1/2 and p38 MAPK-dependent activation of the transcriptional factors activator protein-1 (AP-1) and nuclear factor-kappa B (NF-kappaB)); Homo sapiens [Sakurai 2016]
- physiological function (involved in the pathways of apoptosis and growth); Rattus norvegicus [Hanajiri 2009]
- physiological function (mitogen-activated protein kinase 20 exerts its role specifically at the uni-to-binucleate transition during microgametogenesis. The enzyme specifically regulates post-meiotic pollen development through modulating sugar and auxin metabolism and signaling); Solanum lycopersicum [Chen 2018]
- physiological function (mitogen-activated protein kinase 6 controls root growth in Arabidopsis thaliana by modulating Ca2+-based Na+ flux in root cell under salt stress); Arabidopsis thaliana [Han 2014]
- physiological function (mitogen-activated protein kinases (MAPKs) are important components of the tripartite mitogen-activated protein kinase signaling cascade and play an important role in plant growth and development. Involvement of specific MAPK family members in different stages of fruit ripening, overview. Some MaMPKs might be negatively regulated by ethylene, their expression increases in post-ethylene. MaMPKs might play an important role in senescence or in the response to pathogen stress, as at this stage of ripening, fungal infection begins to take place); Musa acuminata [Asif 2014]
- physiological function (monocyte, macrophage production of tumor necrosis factor-alpha is largely driven by p38 mitogen-activated protein kinase); Homo sapiens [Montalban 2010]
- physiological function (p38 alpha mitogen-activated protein kinase is a key component of the cascade leading to pro-inflammatory cytokines such as tumor necrosis factor-alpha and interleukin-1beta); Mus musculus [Koch 2010]
- physiological function (p38alpha mitogen-activated protein kinase is involved in the signaling cascade responsible for the development of inflammation, increased activity of the p38 enzyme results in cytokine overproduction); Homo sapiens [Wurz 2010]
- physiological function (pERK1/2 appears to specifically modulate gating properties of Na(v)1.7, an effect that may contribute to the role of this channel in dorsal root ganglion neuron excitability); Rattus norvegicus [Stamboulian 2010]
- physiological function (role of p38 mitogen-activated protein kinase in linking stearoyl-CoA desaturase-1 activity with endoplasmic reticulum homeostasis. During lipotoxic and cell cycle stress, prolonged activation of p38 MAPK due to SCD-1 inhibition induced endoplasmic reticulum stress, the unfolded protein response, and endoplasmic reticulum/Golgi remodeling. The negative regulation of p38 MAPK mediates the protective effects of SCD-1 on endoplasmic reticulum homeostasis under distinct stress conditions. Role of SCD-1 and p38 MAPK for neutral lipid biosynthesis, cell proliferation, and viability and insulin-dependent glucose uptake, overview); Mus musculus [Koeberle 2015]
- physiological function (roles for KGB-2 are in excess carbon dioxide (hypercapnia)-induced fertility defects and a slight negative role in axon injury response); Caenorhabditis elegans [Andrusiak 2016]
- physiological function (signal transduction through the p38 mitogen-activated protein kinase pathway is central to the transcriptional and translational control of cytokine and inflammatory mediator production); Homo sapiens [Hope 2009]
- physiological function (the JNKs signal transduction pathway plays an important role in coordinating cellular responses including apoptosis, proliferation, and neoplastic transformation); Mus musculus, Homo sapiens [Yao 2009]
- physiological function (the MAPK gene is involved in the regulation of fungal development under normal and stress conditions and is required for full virulence on barley plants); Bipolaris sorokiniana [Leng 2015]
- physiological function (the MAPK gene is involved in the regulation of fungal development under normal and stress conditions and is required for full virulence on barley plants. Enzyme CsSLT2 has a role in the maintenance of cell-wall integrity in Bipolaris sorokiniana); Bipolaris sorokiniana [Leng 2015]
- physiological function (the MAPK pathway is important for cell proliferation, survival and differentiation); Homo sapiens [Chung 2009]
- physiological function (the MAPK pathway, via the Ras/Raf/MEK/ERK signal cascade, is responsible for transmitting and amplifying mitogenic signals from the cell surface to the nucleus where activated transcription factors regulate gene expression and determine cell fate); Homo sapiens [Daouti 2009]
- physiological function (the NSY-1/SEK-1/PMK-1 and PMK-2 cascade acts during neuronal development to regulate AWC asymmetry. The activation of this cascade is regulated in part by calcium, via calmodulin kinase II, as well as the conserved protein TIR-1. PMK-1 and PMK-2 act redundantly downstream of TIR-1/NSY-1/SEK-1 to induce TPH-1 expression in the ADF neuron following exposure to bacteria. Genes pmk-1 and pmk-2 function redundantly during olfactory neuronal development); Caenorhabditis elegans [Andrusiak 2016]
- physiological function (the NSY-1/SEK-1/PMK-1 and PMK-2 cascade acts during neuronal development to regulate AWC asymmetry. The activation of this cascade is regulated in part by calcium, via calmodulin kinase II, as well as the conserved protein TIR-1. PMK-1 and PMK-2 act redundantly downstream of TIR-1/NSY-1/SEK-1 to induce TPH-1 expression in the ADF neuron following exposure to bacteria. Genes pmk-1 and pmk-2 function redundantly during olfactory neuronal development. Activation of PMK-1 following arsenite treatment is dependent on SEK-1 but independent of NSY-1, differing from the NSY-1/SEK-1/PMK-1 cascade used during infection and osmotic stress. Unique upstream components activating PMK-1 induce SKN-1 activation following toxin and bacterial exposure); Caenorhabditis elegans [Andrusiak 2016]
- physiological function (the active form of MAP kinase interacts with gamma-tubulin on specific subsets of mitotic microtubules during late mitosis. MPK6 phosphorylates EB1c, but not EB1a, and has a role in maintaining regular planes of cell division under stress conditions. MPK6 activtes the micotubule-associated protein MAP65-1 that has a redundant function in Arabidopsis with MAP65-3 in cytokinesis. MPK6 is required for regulation of the alignment of cell division on NO2-Tyr treatment); Arabidopsis thaliana [Kohoutova 2015]
- physiological function (the enzyme is involved in P granule formation in germ cell proliferation. KGB-1 can bind and phosphorylate GLH-1, which leads to degradation of phosphorylated GLH-1. KGB-1 activity negatively regulates GLH-1 and the steady state level of P granules to maintain fertility. vhp-1 regulates MAP kinases in axon regeneration. svh-1 and svh-2 likely provide a layer of specificity in controlling the KGB-1/JNK pathway, independently of PMK-3 in axon injury response, crosstalk between the KGB-1 and PMK-3 cascades. The aversive reaction to microbial exposure is mediated by a MLK-1/MEK-1(SEK-1)/KGB-1 pathway); Caenorhabditis elegans [Andrusiak 2016]
- physiological function (the enzyme is involved in siderophore biosynthesis and plays a vital role in regulation of fusaric acid production. The MAP kinase is necessary for the fungal virulence on banana plants and is required for the full virulence of Fusarium oxysporum f. sp. cubense); Fusarium oxysporum f. sp. cubense [Ding 2015]
- physiological function (the intrinsic activity of wild-type p38beta is regulated in mammalian cells); Homo sapiens [Beenstock 2014]
- physiological function (the mitogen-activated protein kinase signaling pathway is one of the major second messenger systems regulating glutamate release at the presynaptic level); Rattus norvegicus [Chang 2010]
- physiological function (the modulation of dual-specificity protein phosphatase1/mitogen-activated protein kinase cascade is associated with the apoptosis of osteosarcoma cells. The dual-specificity protein phosphatase1-dependent activation of the enzyme enhances antitumor effect of triptolide); Homo sapiens [Qin 2018]
- physiological function (the p38gamma C-terminus is an efficient inducer of cell death after its intracellular delivery. Binding of the C-terminal sequence of p38gamma to PTPN4 abolishes the catalytic autoinhibition of PTPN4 and thus activates the phosphatase, which can efficiently dephosphorylate the activation loop of p38gamma. The p38gamma-PTPN4 interaction promotes cellular signaling, preventing cell death induction); Homo sapiens [Maisonneuve 2016]
- physiological function the enzyme is involved in innate immune defense in oysters; Pinctada fucata [Zhang 2018]

Expression:
- neither the content of extracellular signal-regulated kinase 1/2 nor that of p38 MAPK were modified by undernutrition; Rattus norvegicus [Lizarraga-Mollinedo 2010]
- down-regulated (0.2 mM 6-nitro-7-sulfamoylbenzoquinoxaline decreases both p-ERK1/2 and p-Src Tyr416 levels in a time-dependent manner); Homo sapiens [Beretta 2009]
- down-regulated (expression of eight MaMPKs (MaMPK3-1, MaMPK11-4 , MaMPK11-2 , MaMPK4, MaMPK9-1 , MaMPK9-2, MaMPK9-3, and MaMPK4) is reduced postethylene treatment); Musa acuminata [Asif 2014]
- down-regulated (the amount of Jun N-terminal kinase undergoes a slight but significant decrease by undernutrition, the degree of p38-MAPK phosphorylation (Thr180 and Tyr182) is decreased 4fold by food-restriction); Rattus norvegicus [Lizarraga-Mollinedo 2010]
- Pinctada fucata the enzyme shows highest expression in D-shaped larvae, followed by the 32-cell stage. The mRNA expression of the enzyme is upregulated significantly in Pinctada fucata mantle primary cells and mantle tissue 72 h after lipopolysaccharide and poly (I:C) treatment (up-regulated); Pinctada fucata [Zhang 2018]
- up-regulated (0.2 mM alpha-amino-3-hydroxy-5-methyl-4-isoxazolepropionic acid increases both p-ERK1/2 and p-Src Tyr416 levels in a time-dependent manner); Homo sapiens [Beretta 2009]
- up-regulated (JNK activity is elevated in adipocytes of type 2 diabetic patients); Homo sapiens [Humphries 2009]
- up-regulated (Porphyromonas gingivalis supernatant up-regulates ERK1/2 expression); Homo sapiens [Yanti 2009]
- up-regulated (Porphyromonas gingivalis supernatant up-regulates JNK expression); Homo sapiens [Yanti 2009]
- up-regulated (Porphyromonas gingivalis supernatant up-regulates p38 expression); Homo sapiens [Yanti 2009]
- up-regulated (expression of MaMPK9-3 increases many fold in 1-methyl cyclopropane treated fruits in comparison to fruits treated with only ethylene. 1-MCP (1--methyl cyclopropane) is known to bind ethylene receptors, it inhibits banana fruit ripening); Musa acuminata [Asif 2014]
- up-regulated (increase in the phosphorylated ERK/ERK is observed in the prostate of hyperinsulinemic rats, high fat diet-feeding induced hyperinsulinemic condition leads to up-regulation of MEK/ERK signaling); Rattus norvegicus [Vikram 2010]
- up-regulated (the MAPK pathway is often up-regulated in cancers); Homo sapiens [Chung 2009]
- up-regulated (up-regulation of JNK activity is associated with a number of disease states such as type-2 diabetes, obesity, cancer, inflammation, and stroke); Homo sapiens [De 2009a, De 2010]

Localisation:
- CAD occurs in the cytoplasm and the nucleus, but is phosphorylated only in the nucleus, CAD translocation is induced by EGF stimulation; Homo sapiens [Sigoillot 2005]
- co-localization of MPK6 and p-ERK with gamma-tubulin and with microtubule plus end protein EB1c in Arabidopsis cells. gamma-Tubulin and ERK partly colocalize on the spindle and prominent close to kinetochores. p-ERK follows the dynamic localization of gamma-tubulin in the anaphase-to-telophase transition in Arabidopsis cells. In anaphase, phosphorylated ERK and EB1c-GFP co-localize on shortening kinetochore fibres; Arabidopsis thaliana [Kohoutova 2015]
- co-localization of MPK6 and phosphorylated ERK with gamma-tubulin and with microtubule plus end protein EB1c in Arabidopsis cells; Arabidopsis thaliana [Kohoutova 2015]
- multifunctional protein CAD occurs in the cytoplasm and the nucleus, but is phosphorylated only in the nucleus, CAD translocation is induced by EGF stimulation; Mesocricetus auratus [Sigoillot 2005]
- subcellular localization of wild-type and mutant enzymes, overview, ERK3 translocates from cytoplasm to the nucleus in a temporally regulated exit from a membraneous organelle, nuclear translocation is cell cycle-dependent, mechanism; Rattus norvegicus [Bind 2004]
- subcellular localizations of Musa MAPKs, overview; Musa acuminata [Asif 2014]
- chloroplast; Musa acuminata [Asif 2014]
- cytoplasm; Homo sapiens, Gallus gallus, Rattus norvegicus, Bos taurus, Musa acuminata [Tudan 2004, Lewthwaite 2006, Murphy 2006, Quetglas 2010, Asif 2014]
- cytoplasm (ERK localization is controlled by the cytoplasmic ERK anchoring proteins that have a nuclear export signal, ERK forms complexes with MEK, EC 2.7.11.25, in the cytoplasm, in response to activation ERK dissociates from MEK and is translocated to the nucleus); vertebrata, Danio rerio [Torii 2004]
- cytoplasm (cytoplasmic MAPKs, e.g. ERK3, translocate to the nucleus subsequent to their phosphorylation by their activating MAPK kinases, EC 2.7.11.25); Rattus norvegicus [Bind 2004]
- cytoskeleton; Musa acuminata [Asif 2014]
- cytosol; Homo sapiens [Biondi 2003]
- cytosol (during growth under isosmotic conditions, presence of Hog1, the Hog1-asmutant, and mutants K52R and D144A); Saccharomyces cerevisiae [Westfall 2006]
- cytosol (p38 MAPK); Gallus gallus [Kong 2005]
- endoplasmic reticulum; Mus musculus [Koeberle 2015]
- extracellular; Homo sapiens, Dictyostelium discoideum [Owaki 1992, Gaskins 1994]
- Golgi apparatus (ERK colocalizes with MEK and Sef); vertebrata, Danio rerio [Torii 2004]
- Golgi apparatus (ERK3 is targeted to the Golgi or endoplasmic reticulum as an intermediate compartment during translocation from cytoplasm to nucleus, ERK3 possesses a C-terminally targeting motif for the Golgi apparatus); Rattus norvegicus [Bind 2004]
- kinetochore; Xenopus laevis [Zhao 2006]
- microtubule (mitotic microtubules); Arabidopsis thaliana [Kohoutova 2015]
- microtubule (mitotic microtubules, MPK6 is recruited to gamma-tubulin or gamma-tubulin complexes); Arabidopsis thaliana [Kohoutova 2015]
- mitochondrion; Musa acuminata [Asif 2014]
- mitochondrion (p38 MAPK); Gallus gallus [Kong 2005]
- nuclear matrix; Homo sapiens, Mesocricetus auratus [Sigoillot 2005]
- nucleus; Homo sapiens, Mesocricetus auratus, Mammalia, Saccharomyces cerevisiae, Rattus norvegicus, Musa acuminata, Arabidopsis thaliana, Solanum lycopersicum [Biondi 2003, Sigoillot 2005, Edmunds 2004, Murphy 2006, Asif 2014, Kohoutova 2015, Chen 2018]
- nucleus (ERK localization is controlled by the cytoplasmic ERK anchoring proteins that have a nuclear export signal, ERK forms complexes with MEK, EC 2.7.11.25, in the cytoplasm, in response to activation ERK dissociates from MEK and is translocated to the nucleus, mechanism); vertebrata, Danio rerio [Torii 2004]
- nucleus (ERK1, ERK2); eukaryota [Hunter 1995]
- nucleus (cytoplasmic MAPKs, e.g. ERK3, translocate to the nucleus subsequent to their phosphorylation by their activating MAPK kinases, EC 2.7.11.25); Rattus norvegicus [Bind 2004]
- nucleus (within 10 min after exposure to 1000 mM sorbitol, Hog1 and Hog1-asmutant almost exclusively present in the nucleus, nuclear import of activated Hog1 requires its catalytic function); Saccharomyces cerevisiae [Westfall 2006]
- plasma membrane; Arabidopsis thaliana [Han 2014]
- protoplast; Medicago sativa, Arabidopsis thaliana [Jonak 2004, Kang 2015]
- synapse; Caenorhabditis elegans [Andrusiak 2016]
- synaptosome; Rattus norvegicus [Chang 2010]
- synaptosome (from midbrain); Rattus norvegicus [Samuvel 2005]

References:
[Hunter 1995] Hunter, T. Protein kinases and phosphatases: the yin and yang of protein phosphorylation and signaling (1995), Cell, 80, 225-236.
[Owaki 1992] Owaki, H.; Makar, R.; Boulton, T.G.; Cobb, M.H.; Geppert, T.D. Extracellular signal-regulated kinases in T cells: characterization of human ERK1 and ERK2 cDNAs (1992), Biochem. Biophys. Res. Commun., 182, 1416-1422.
[Gaskins 1994] Gaskins, C.; Maeda, M.; Firtel, R.A. Identification and functional analysis of a developmentally regulated extracellular signal-regulated kinase gene in Dictyostelium discoideum (1994), Mol. Cell. Biol., 14, 6996-7012.
[Biondi 2003] Biondi, R.M.; Nebreda, A.R. Signalling specificity of Ser/Thr protein kinases through docking-site-mediated interactions (2003), Biochem. J., 372, 1-13.
[Tudan 2004] Tudan, C.; Jackson, J.K.; Higo, T.T.; Hampong, M.; Pelech, S.L.; Burt, H.M. Calcium pyrophosphate dihydrate crystal associated induction of neutrophil activation and repression of TNF-alpha-induced apoptosis is mediated by the p38 MAP kinase (2004), Cell. Signal., 16, 211-221.
[Torii 2004] Torii, S.; Nakayama, K.; Yamamoto, T.; Nishida, E. Regulatory mechanisms and function of ERK MAP kinases (2004), J. Biochem., 136, 557-561.
[Sigoillot 2005] Sigoillot, F.D.; Kotsis, D.H.; Serre, V.; Sigoillot, S.M.; Evans, D.R.; Guy, H.I. Nuclear localization and mitogen-activated protein kinase phosphorylation of the multifunctional protein CAD (2005), J. Biol. Chem., 280, 25611-25620.
[Edmunds 2004] Edmunds, J.W.; Mahadevan, L.C. MAP kinases as structural adaptors and enzymatic activators in transcription complexes (2004), J. Cell Sci., 117, 3715-3723.
[Samuvel 2005] Samuvel, D.J.; Jayanthi, L.D.; Bhat, N.R.; Ramamoorthy, S. A role for p38 mitogen-activated protein kinase in the regulation of the serotonin transporter: evidence for distinct cellular mechanisms involved in transporter surface expression (2005), J. Neurosci., 25, 29-41.
[Bind 2004] Bind, E.; Kleyner, Y.; Skowronska-Krawczyk, D.; Bien, E.; Dynlacht, B.D.; Sanchez, I. A novel mechanism for mitogen-activated protein kinase localization (2004), Mol. Biol. Cell, 15, 4457-4466.
[Kong 2005] Kong, J.Y.; Klassen, S.S.; Rabkin, S.W. Ceramide activates a mitochondrial p38 mitogen-activated protein kinase: a potential mechanism for loss of mitochondrial transmembrane potential and apoptosis (2005), Mol. Cell. Biochem., 278, 39-51.
[Jonak 2004] Jonak, C.; Nakagami, H.; Hirt, H. Heavy metal stress. Activation of distinct mitogen-activated protein kinase pathways by copper and cadmium (2004), Plant Physiol., 136, 3276-3283.
[Zhao 2006] Zhao, Y.; Chen, R.H. Mps1 phosphorylation by MAP kinase is required for kinetochore localization of spindle-checkpoint proteins (2006), Curr. Biol., 16, 1764-1769.
[Westfall 2006] Westfall, P.J.; Thorner, J. Analysis of mitogen-activated protein kinase signaling specificity in response to hyperosmotic stress: use of an analog-sensitive HOG1 allele (2006), Eukaryot. Cell, 5, 1215-1228.
[Lewthwaite 2006] Lewthwaite, J.C.; Bastow, E.R.; Lamb, K.J.; Blenis, J.; Wheeler-Jones, C.P.; Pitsillides, A.A. A specific mechanomodulatory role for p38 MAPK in embryonic joint articular surface cell MEK-ERK pathway regulation (2006), J. Biol. Chem., 281, 11011-11018.
[Murphy 2006] Murphy, L.O.; Blenis, J. MAPK signal specificity: the right place at the right time (2006), Trends Biochem. Sci., 31, 268-275.
[Yanti 2009] Yanti, H.K.; Lee, M.; Kim, D.; Hwang, J.K. Inhibitory effect of panduratin A on c-Jun N-terminal kinase and activator protein-1 signaling involved in Porphyromonas gingivalis supernatant-stimulated matrix metalloproteinase-9 expression in human oral epidermoid cells (2009), Biol. Pharm. Bull., 32, 1770-1775.
[Humphries 2009] Humphries, P.S.; Lafontaine, J.A.; Agree, C.S.; Alexander, D.; Chen, P.; Do, Q.Q.; Li, L.Y.; Lunney, E.A.; Rajapakse, R.J.; Siegel, K.; Timofeevski, S.L.; Wang, T.; Wilhite, D.M. Synthesis and SAR of 4-substituted-2-aminopyrimidines as novel c-Jun N-terminal kinase (JNK) inhibitors (2009), Bioorg. Med. Chem. Lett., 19, 2099-2102.
[Shin 2009] Shin, Y.; Chen, W.; Habel, J.; Duckett, D.; Ling, Y.Y.; Koenig, M.; He, Y.; Vojkovsky, T.; LoGrasso, P.; Kamenecka, T.M. Synthesis and SAR of piperazine amides as novel c-jun N-terminal kinase (JNK) inhibitors (2009), Bioorg. Med. Chem. Lett., 19, 3344-3347.
[Wurz 2010] Wurz, R.P.; Pettus, L.H.; Henkle, B.; Sherman, L.; Plant, M.; Miner, K.; McBride, H.J.; Wong, L.M.; Saris, C.J.; Lee, M.R.; Chmait, S.; Mohr, C.; Hsieh, F.; Tasker, A.S. Part 2: Structure-activity relationship (SAR) investigations of fused pyrazoles as potent, selective and orally available inhibitors of p38alpha mitogen-activated protein kinase (2010), Bioorg. Med. Chem. Lett., 20, 1680-1684.
[De 2009a] De, S.K.; Chen, L.H.; Stebbins, J.L.; Machleidt, T.; Riel-Mehan, M.; Dahl, R.; Chen, V.; Yuan, H.; Barile, E.; Emdadi, A.; Murphy, R.; Pellecchia, M. Discovery of 2-(5-nitrothiazol-2-ylthio)benzo[d]thiazoles as novel c-Jun N-terminal kinase inhibitors (2009), Bioorg. Med. Chem., 17, 2712-2717.
[De 2010] De, S.K.; Chen, V.; Stebbins, J.L.; Chen, L.H.; Cellitti, J.F.; Machleidt, T.; Barile, E.; Riel-Mehan, M.; Dahl, R.; Yang, L.; Emdadi, A.; Murphy, R.; Pellecchia, M. Synthesis and optimization of thiadiazole derivatives as a novel class of substrate competitive c-Jun N-terminal kinase inhibitors (2010), Bioorg. Med. Chem., 18, 590-596.
[Daouti 2009] Daouti, S.; Wang, H.; Li, W.H.; Higgins, B.; Kolinsky, K.; Packman, K.; Specian, A.; Kong, N.; Huby, N.; Wen, Y.; Xiang, Q.; Podlaski, F.J.; He, Y.; Fotouhi, N.; Heimbrook, D.; Niu, H. Characterization of a novel mitogen-activated protein kinase kinase 1/2 inhibitor with a unique mechanism of action for cancer therapy (2009), Cancer Res., 69, 1924-1932.
[Chung 2009] Chung, E.J.; Brown, A.P.; Asano, H.; Mandler, M.; Burgan, W.E.; Carter, D.; Camphausen, K.; Citrin, D. In vitro and in vivo radiosensitization with AZD6244 (ARRY-142886), an inhibitor of mitogen-activated protein kinase/extracellular signal-regulated kinase 1/2 kinase (2009), Clin. Cancer Res., 15, 3050-3057.
[Beretta 2009] Beretta, F.; Bassani, S.; Binda, E.; Verpelli, C.; Bello, L.; Galli, R.; Passafaro, M. The GluR2 subunit inhibits proliferation by inactivating Src-MAPK signalling and induces apoptosis by means of caspase 3/6-dependent activation in glioma cells (2009), Eur. J. Neurosci., 30, 25-34.
[Montalban 2010] Montalban, A.G.; Boman, E.; Chang, C.D.; Ceide, S.C.; Dahl, R.; Dalesandro, D.; Delaet, N.G.; Erb, E.; Ernst, J.; Gibbs, A.; Kahl, J.; Kessler, L.; Lundstroem, J.; Miller, S.; Nakanishi, H.; Roberts, E.; Saiah, E.; Sullivan, R.; Wang, Z.; Larson, C.J. KR-003048, a potent, orally active inhibitor of p38 mitogen-activated protein kinase (2010), Eur. J. Pharmacol., 632, 93-102.
[Chang 2010] Chang, Y.; Wang, S.J. Hypericin, the active component of St. Johns wort, inhibits glutamate release in the rat cerebrocortical synaptosomes via a mitogen-activated protein kinase-dependent pathway (2010), Eur. J. Pharmacol., 634, 53-61.
[Yao 2009] Yao, K.; Cho, Y.Y.; Bode, A.M.; Vummenthala, A.; Park, J.G.; Liu, K.; Pang, Y.P.; Dong, Z. A selective small-molecule inhibitor of c-Jun N-terminal kinase 1 (2009), FEBS Lett., 583, 2208-2212.
[Hanajiri 2009] Hanajiri, K.; Mitsui, H.; Maruyama, T.; Hashimoto, N.; Sata, M.; Omata, M. Echographic detection of diethylnitrosamine-induced liver tumors in rats and the effect of the intratumoral injection of an inhibitor of c-Jun N-terminal kinase (2009), J. Gastroenterol. Hepatol., 24, 866-871.
[Koch 2010] Koch, P.; Jahns, H.; Schattel, V.; Goettert, M.; Laufer, S. Pyridinylquinoxalines and pyridinylpyridopyrazines as lead compounds for novel p38 alpha mitogen-activated protein kinase inhibitors (2010), J. Med. Chem., 53, 1128-1137.
[Lizarraga-Mollinedo 2010] Lizarraga-Mollinedo, E.; Fernandez-Millan, E.; de Miguel-Santos, L.; Martinez-Honduvilla, C.J.; Alvarez, C.; Escriva, F. Early undernutrition increases glycogen content and reduces the activated forms of GSK3, AMPK, p38 MAPK, and JNK in the cerebral cortex of suckling rats (2010), J. Neurochem., 112, 123-133.
[Stamboulian 2010] Stamboulian, S.; Choi, J.S.; Ahn, H.S.; Chang, Y.W.; Tyrrell, L.; Black, J.A.; Waxman, S.G.; Dib-Hajj, S.D. ERK1/2 mitogen-activated protein kinase phosphorylates sodium channel Na(v)1.7 and alters its gating properties (2010), J. Neurosci., 30, 1637-1647.
[Hope 2009] Hope, H.R.; Anderson, G.D.; Burnette, B.L.; Compton, R.P.; Devraj, R.V.; Hirsch, J.L.; Keith, R.H.; Li, X.; Mbalaviele, G.; Messing, D.M.; Saabye, M.J.; Schindler, J.F.; Selness, S.R.; Stillwell, L.I.; Webb, E.G.; Zhang, J.; Monahan, J.B. Anti-inflammatory properties of a novel N-phenyl pyridinone inhibitor of p38 mitogen-activated protein kinase: preclinical-to-clinical translation (2009), J. Pharmacol. Exp. Ther., 331, 882-895.
[Vikram 2010] Vikram, A.; Jena, G.B.; Ramarao, P. Increased cell proliferation and contractility of prostate in insulin resistant rats: linking hyperinsulinemia with benign prostate hyperplasia (2010), Prostate, 70, 79-89.
[Quetglas 2010] Quetglas, M.D.; Adona, P.R.; de Bem, T.H.; Pires, P.R.; Leal, C.L. Effect of cyclin-dependent kinase (CDK) inhibition on expression, localization and activity of maturation promoting factor (MPF) and mitogen activated protein kinase (MAPK) in bovine oocytes (2010), Reprod. Domest. Anim., 45, 1074-1081.
[Xiao 2015] Xiao, Y.; Warner, L.R.; Latham, M.P.; Ahn, N.G.; Pardi, A. Structure-based assignment of Ile, Leu, and Val methyl groups in the active and inactive forms of the mitogen-activated protein kinase extracellular signal-regulated kinase 2 (2015), Biochemistry, 54, 4307-4319.
[Sakurai 2016] Sakurai, T.; Yoshiga, D.; Ariyoshi, W.; Okinaga, T.; Kiyomiya, H.; Furuta, J.; Yoshioka, I.; Tominaga, K.; Nishihara, T. Essential role of mitogen-activated protein kinases in IL-17A-induced MMP-3 expression in human synovial sarcoma cells (2016), BMC Res. Notes, 9, 68.
[Koeberle 2015] Koeberle, A.; Pergola, C.; Shindou, H.; Koeberle, S.C.; Shimizu, T.; Laufer, S.A.; Werz, O. Role of p38 mitogen-activated protein kinase in linking stearoyl-CoA desaturase-1 activity with endoplasmic reticulum homeostasis (2015), FASEB J., 29, 2439-2449.
[Asif 2014] Asif, M.; Lakhwani, D.; Pathak, S.; Bhambhani, S.; Bag, S.; Trivedi, P. Genome-wide identification and expression analysis of the mitogen-activated protein kinase gene family from banana suggest involvement of specific members in different stages of fruit ripening (2014), Funct. Integr. Genomics, 14, 161-175.
[Kumar 2013] Kumar, G.; Zettl, H.; Page, R.; Peti, W. Structural basis for the regulation of the mitogen-activated protein (MAP) kinase p38alpha by the dual specificity phosphatase 16 MAP kinase binding domain in solution (2013), J. Biol. Chem., 288, 28347-28356.
[Beenstock 2014] Beenstock, J.; Ben-Yehuda, S.; Melamed, D.; Admon, A.; Livnah, O.; Ahn, N.; Engelberg, D. The p38beta mitogen-activated protein kinase possesses an intrinsic autophosphorylation activity, generated by a short region composed of the alpha-G helix and MAPK insert (2014), J. Biol. Chem., 289, 23546-23556.
[Maisonneuve 2016] Maisonneuve, P.; Caillet-Saguy, C.; Vaney, M.; Bibi-Zainab, E.; Sawyer, K.; Raynal, B.; Haouz, A.; Delepierre, M.; Lafon, M.; Cordier, F.; Wolff, N. Molecular basis of the interaction of the human protein tyrosine phosphatase non-receptor type 4 (PTPN4) with the mitogen-activated protein kinase p38gamma (2016), J. Biol. Chem., 291, 16699-16708.
[Andrusiak 2016] Andrusiak, M.G.; Jin, Y. Context specificity of stress-activated mitogen-activated protein (MAP) kinase signaling: the story as told by Caenorhabditis elegans (2016), J. Biol. Chem., 291, 7796-7804.
[Han 2014] Han, S.; Wang, C.; Wang, W.; Jiang, J. Mitogen-activated protein kinase 6 controls root growth in Arabidopsis by modulating Ca2+-based Na+ flux in root cell under salt stress (2014), J. Plant Physiol., 171, 26-34.
[Choi 2015] Choi, Y.H.; Yang, D.J.; Kulkarni, A.; Moh, S.H.; Kim, K.W. Mycosporine-like amino acids promote wound healing through focal adhesion kinase (FAK) and mitogen-activated protein kinases (MAP kinases) signaling pathway in keratinocytes (2015), Mar. Drugs, 13, 7055-7066.
[Kohoutova 2015] Kohoutova, L.; Kourova, H.; Nagy, S.K.; Volc, J.; Halada, P.; Meszaros, T.; Meskiene, I.; Boegre, L.; Binarova, P. The Arabidopsis mitogen-activated protein kinase 6 is associated with gamma-tubulin on microtubules, phosphorylates EB1c and maintains spindle orientation under nitrosative stress (2015), New Phytol., 207, 1061-1074.
[Kang 2015] Kang, S.; Yang, F.; Li, L.; Chen, H.; Chen, S.; Zhang, J. The Arabidopsis transcription factor brassinosteroid insensitive1-ethyl methanesulfonate-suppressor1 is a direct substrate of mitogen-activated protein kinase6 and regulates immunity (2015), Plant Physiol., 167, 1076-1086.
[Ni 2015] Ni, H.; Sheng, X.; Cui, X.; Gu, M.; Liu, Y.; Qi, X.; Xing, S.; Guo, Y. Epidermal growth factor-mediated mitogen-activated protein kinase3/1 pathway is conducive to in vitro maturation of sheep oocytes (2015), PLoS ONE, 10, e0120418.
[Ding 2015] Ding, Z.; Li, M.; Sun, F.; Xi, P.; Sun, L.; Zhang, L.; Jiang, Z. Mitogen-activated protein kinases are associated with the regulation of physiological traits and virulence in Fusarium oxysporum f. sp. cubense (2015), PLoS ONE, 10, e0122634.
[Leng 2015] Leng, Y.; Zhong, S. The role of Mitogen-Activated Protein (MAP) kinase signaling components in the fungal development, stress response and virulence of the fungal cereal pathogen Bipolaris sorokiniana (2015), PLoS ONE, 10, e0128291.
[Zhang 2018] Zhang, H.; Ou, Z.; Xu, M.; Huang, X.; Liu, W.; Shi, Y.; He, M. Molecular cloning and characterization of a putative mitogen-activated protein kinase (Erk1/2) gene Involvement in mantle immunity of Pinctada fucata (2018), Fish Shellfish Immunol., 80, 63-70 .
[Qin 2018] Qin, W.; Li, S.; Miao, Y.; Shi, Q.; Wang, Y.; Li, J.; Chen, Z.; Wang, J.; Ling, C. Triptolide induces mitochondrial apoptosis through modulating dual specificity phosphatase 1/mitogen-activated protein kinases cascade in osteosarcoma cells (2018), Neoplasma, 65, 21-33 .
[Chen 2018] Chen, L.; Yang, D.; Zhang, Y.; Wu, L.; Zhang, Y.; Ye, L.; Pan, C.; He, Y.; Huang, L.; Ruan, Y.L.; Lu, G. Evidence for a specific and critical role of mitogen-activated protein kinase 20 in uni-to-binucleate transition of microgametogenesis in tomato (2018), New Phytol., 219, 176-194 .
[Ding 2018] Ding, H.; He, J.; Wu, Y.; Wu, X.; Ge, C.; Wang, Y.; Zhong, S.; Peiter, E.; Liang, J.; Xu, W. The tomato mitogen-activated protein kinase SlMPK1 is as a negative regulator of the high-temperature stress response (2018), Plant Physiol., 177, 633-651 .